AMP biosynthesis via de novo pathway in Roseobacter denitrificans (strain ATCC 33942 / OCh 114) (Erythrobacter sp. (strain OCh 114)) (Roseobacter denitrificans)

Class: Purine metabolism

Sub-pathway: AMP from IMP
Step 1 of 2: Adenylosuccinate synthetase, gene purA (RD1_1912), UniProt Q168S1, EC 6.3.4.4
  IMP + L-aspartate + GTP = N(6)-(1,2-dicarboxyethyl)-AMP + GDP + phosphate + 2 H(+) [RHEA:15753]
  Cofactors: Mg(2+)
  Location: Cytoplasm
  Function: Plays an important role in the de novo pathway of purine nucleotide biosynthesis. Catalyzes the first committed step in the biosynthesis of AMP from IMP.
  Evidence for the pathway: by sequence model
